Reaction: L-isoleucyl-[tRNAIle]:altemicidin L-isoleucyltransferase
KEGG reaction R13434

Equation:
L-Isoleucyl-tRNA(Ile) + Altemicidin <=> tRNA(Ile) + (Sulfonamide-N)(L-isoleucyl)altemicidin

Compounds:
- tRNA(Ile) (C01644)
- L-Isoleucyl-tRNA(Ile) (C03127, C21H32N6O11PR(C5H8O6PR)n)
- (Sulfonamide-N)(L-isoleucyl)altemicidin (C22995, C19H31N5O8S)
- Altemicidin (C22997, C13H20N4O7S)

Enzymes:
- altemicidin L-isoleucyltransferase (EC 2.3.2.39)
